Glycerol degradation via glycerol kinase pathway in Sulfolobus acidocaldarius (strain ATCC 33909 / DSM 639 / JCM 8929 / NBRC 15157 / NCIMB 11770)

Class: Polyol metabolism

Sub-pathway: sn-glycerol 3-phosphate from glycerol
Step 1 of 1: Glycerol kinase 1, gene glpK1 (Saci_1117), UniProt Q4J9R1, EC 2.7.1.30
  glycerol + ATP = sn-glycerol 3-phosphate + ADP + H(+) [RHEA:21644]
  Function: Key enzyme in the regulation of glycerol uptake and metabolism. Catalyzes the phosphorylation of glycerol to yield sn-glycerol 3-phosphate.
  Evidence for the pathway: by sequence model
Step 1 of 1: Glycerol kinase 2, gene glpK2 (Saci_2033), UniProt Q4J7A3, EC 2.7.1.30
  glycerol + ATP = sn-glycerol 3-phosphate + ADP + H(+) [RHEA:21644]
  Function: Key enzyme in the regulation of glycerol uptake and metabolism. Catalyzes the phosphorylation of glycerol to yield sn-glycerol 3-phosphate.
  Evidence for the pathway: by sequence model
